Curated chemical-gene interactions, Comparative Toxicogenomics Database
Organism: Jaculus orientalis

The compound results in decreased activity of protein:
- GPD1 (PMID 11952153)

Compound: 2,4-Dichlorophenoxyacetic Acid (MeSH D015084)
